Arsenic (part 37 of 41)
Homo sapiens, Comparative Toxicogenomics Database, MeSH D001151

- [[sodium arsenite results in increased abundance of Arsenic] co-treated with [manganese chloride results in increased abundance of Manganese]] results in decreased expression of WDR6 mRNA (PMID 39836092)
- [sodium arsenite results in increased abundance of Arsenic] which results in increased expression of WDR75 mRNA (PMID 39836092)
- [[sodium arsenite results in increased abundance of Arsenic] co-treated with [manganese chloride results in increased abundance of Manganese]] results in increased expression of WDR89 mRNA (PMID 39836092)
- [[sodium arsenite results in increased abundance of Arsenic] co-treated with [manganese chloride results in increased abundance of Manganese]] results in decreased expression of WDR90 mRNA (PMID 39836092)
- [sodium arsenite results in increased abundance of Arsenic] which results in decreased expression of WDR90 mRNA (PMID 39836092)
- [sodium arsenite results in increased abundance of Arsenic] which results in decreased expression of WDTC1 mRNA (PMID 39836092)
- [sodium arsenate results in increased abundance of Arsenic] which results in decreased expression of WFDC12 mRNA (PMID 32525701)
- [sodium arsenate results in increased abundance of Arsenic] which results in decreased expression of WFDC21P mRNA (PMID 32525701)
- [sodium arsenate results in increased abundance of Arsenic] which results in increased expression of WFDC3 mRNA (PMID 32525701)
- [sodium arsenate results in increased abundance of Arsenic] which results in decreased expression of WFDC5 mRNA (PMID 32525701)
- [[sodium arsenite results in increased abundance of Arsenic] co-treated with [manganese chloride results in increased abundance of Manganese]] results in increased expression of WFIKKN1 mRNA (PMID 39836092)
- [sodium arsenite results in increased abundance of Arsenic] which results in decreased expression of WFIKKN1 mRNA (PMID 39836092)
- [sodium arsenite results in increased abundance of Arsenic] which results in decreased expression of WHR1 mRNA (PMID 39836092)
- [[sodium arsenite results in increased abundance of Arsenic] co-treated with [manganese chloride results in increased abundance of Manganese]] results in increased expression of WIPI1 mRNA (PMID 39836092)
- [sodium arsenite results in increased abundance of Arsenic] which results in decreased expression of WIPI2 mRNA (PMID 39836092)
- [[sodium arsenite results in increased abundance of Arsenic] co-treated with [manganese chloride results in increased abundance of Manganese]] results in decreased expression of WLS mRNA (PMID 39836092)
- [sodium arsenite results in increased abundance of Arsenic] which results in decreased expression of WNK1 mRNA (PMID 39836092)
- [[sodium arsenite results in increased abundance of Arsenic] co-treated with [manganese chloride results in increased abundance of Manganese]] results in decreased expression of WNK4 mRNA (PMID 39836092)
- [sodium arsenite results in increased abundance of Arsenic] which results in decreased expression of WNK4 mRNA (PMID 39836092)
- [[sodium arsenite results in increased abundance of Arsenic] co-treated with [manganese chloride results in increased abundance of Manganese]] results in decreased expression of WNT2B mRNA (PMID 39836092)
- [sodium arsenite results in increased abundance of Arsenic] which results in decreased expression of WNT2B mRNA (PMID 39836092)
- [sodium arsenate results in increased abundance of Arsenic] which results in decreased expression of WNT4 mRNA (PMID 32525701)
- [sodium arsenate results in increased abundance of Arsenic] which results in increased expression of WSB1 mRNA (PMID 32525701)
- [sodium arsenite results in increased abundance of Arsenic] which results in decreased expression of WSB2 mRNA (PMID 39836092)
- [[sodium arsenite results in increased abundance of Arsenic] co-treated with [manganese chloride results in increased abundance of Manganese]] results in increased expression of WT1 mRNA (PMID 39836092)
- [sodium arsenite results in increased abundance of Arsenic] which results in increased expression of WT1 mRNA (PMID 39836092)
- [sodium arsenite results in increased abundance of Arsenic] which results in decreased expression of WWP2 mRNA (PMID 39836092)
- [sodium arsenite results in increased abundance of Arsenic] which results in increased expression of WWTR1 mRNA (PMID 39836092)
- [[sodium arsenite results in increased abundance of Arsenic] co-treated with [manganese chloride results in increased abundance of Manganese]] results in increased expression of XAB2 mRNA (PMID 39836092)
- [sodium arsenate results in increased abundance of Arsenic] which results in increased expression of XDH mRNA (PMID 32525701)
- [Arsenic co-treated with Fluorides] results in increased expression of XIAP mRNA (PMID 19962721)
- [sodium arsenite results in increased abundance of Arsenic] which results in increased expression of XIAP mRNA (PMID 39836092)
- [sodium arsenate results in increased abundance of Arsenic] which results in decreased expression of XKRX mRNA (PMID 32525701)
- [sodium arsenite results in increased abundance of Arsenic] which results in decreased expression of XPA mRNA (PMID 32031413)
- [sodium arsenite results in increased abundance of Arsenic] which results in decreased expression of XPA protein (PMID 32031413)
- trichostatin A inhibits the reaction [[sodium arsenite results in increased abundance of Arsenic] which results in decreased expression of XPA mRNA] (PMID 32031413)
- trichostatin A inhibits the reaction [[sodium arsenite results in increased abundance of Arsenic] which results in decreased expression of XPA protein] (PMID 32031413)
- XPA polymorphism affects the susceptibility to Arsenic (PMID 17687452)
- [sodium arsenite results in increased abundance of Arsenic] which results in decreased expression of XPC mRNA (PMID 32188015, 39836092)
- XPC gene SNP affects the susceptibility to Arsenic (PMID 25759212)
- [sodium arsenite results in increased abundance of Arsenic] which results in increased expression of XPR1 mRNA (PMID 39836092)
- [2,2',4,4'-tetrabromodiphenyl ether co-treated with [sodium arsenite results in increased abundance of Arsenic]] results in decreased expression of XRCC1 mRNA (PMID 39922519)
- BIX 01294 inhibits the reaction [[sodium arsenite results in increased abundance of Arsenic] which results in decreased expression of XRCC1 mRNA] (PMID 33378118)
- BIX 01294 inhibits the reaction [[sodium arsenite results in increased abundance of Arsenic] which results in decreased expression of XRCC1 protein] (PMID 33378118)
- Curcumin inhibits the reaction [Arsenic results in decreased expression of XRCC1 mRNA] (PMID 21332098)
- Curcumin inhibits the reaction [Arsenic results in decreased expression of XRCC1 protein] (PMID 21332098)
- Folic Acid inhibits the reaction [Arsenic results in decreased expression of XRCC1 mRNA] (PMID 35490796)
- Ginkgo biloba extract inhibits the reaction [[sodium arsenite results in increased abundance of Arsenic] which results in decreased expression of XRCC1 mRNA] (PMID 33378118)
- Ginkgo biloba extract inhibits the reaction [[sodium arsenite results in increased abundance of Arsenic] which results in decreased expression of XRCC1 protein] (PMID 33378118)
- S-Adenosylmethionine inhibits the reaction [Arsenic results in decreased expression of XRCC1 mRNA] (PMID 35490796)
- [sodium arsenite results in increased abundance of Arsenic] which results in decreased expression of XRCC1 mRNA (PMID 33378118)
- [sodium arsenite results in increased abundance of Arsenic] which results in decreased expression of XRCC1 protein (PMID 33378118)
- XRCC1 gene polymorphism affects the susceptibility to Arsenic (PMID 17374727, 25018058)
- XRCC1 protein polymorphism affects the susceptibility to Arsenic (PMID 28733204)
- [[sodium arsenite results in increased abundance of Arsenic] co-treated with [manganese chloride results in increased abundance of Manganese]] results in decreased expression of XRCC3 mRNA (PMID 39836092)
- [sodium arsenite results in increased abundance of Arsenic] which results in decreased expression of XRCC3 mRNA (PMID 39836092)
- XRCC3 gene SNP affects the susceptibility to Arsenic (PMID 19429237, 21035470)
- Curcumin inhibits the reaction [Arsenic results in decreased expression of XRCC4 mRNA] (PMID 21332098)
- Curcumin inhibits the reaction [Arsenic results in decreased expression of XRCC4 protein] (PMID 21332098)
- [[sodium arsenite results in increased abundance of Arsenic] co-treated with [manganese chloride results in increased abundance of Manganese]] results in decreased expression of XRCC5 mRNA (PMID 39836092)
- [sodium arsenite results in increased abundance of Arsenic] which results in decreased expression of XRCC5 mRNA (PMID 39836092)
- [sodium arsenite results in increased abundance of Arsenic] which affects the splicing of XRRA1 mRNA (PMID 35072517)
- [[sodium arsenite results in increased abundance of Arsenic] co-treated with [manganese chloride results in increased abundance of Manganese]] results in decreased expression of XYLT1 mRNA (PMID 39836092)
- [sodium arsenite results in increased abundance of Arsenic] which results in decreased expression of XYLT1 mRNA (PMID 39836092)
- [[sodium arsenite results in increased abundance of Arsenic] co-treated with [manganese chloride results in increased abundance of Manganese]] results in increased expression of YAF2 mRNA (PMID 39836092)
- [sodium arsenite results in increased abundance of Arsenic] which results in increased expression of YAF2 mRNA (PMID 39836092)
- [[sodium arsenite results in increased abundance of Arsenic] co-treated with [manganese chloride results in increased abundance of Manganese]] results in decreased expression of YBEY mRNA (PMID 39836092)
- [[sodium arsenite results in increased abundance of Arsenic] co-treated with [manganese chloride results in increased abundance of Manganese]] results in decreased expression of YBX1 mRNA (PMID 39836092)
- [sodium arsenite results in increased abundance of Arsenic] which results in decreased expression of YBX1 mRNA (PMID 39836092)
- [sodium arsenite results in increased abundance of Arsenic] which results in increased expression of YES1 mRNA (PMID 39836092)
- [[sodium arsenite results in increased abundance of Arsenic] co-treated with [manganese chloride results in increased abundance of Manganese]] results in increased expression of YIF1A mRNA (PMID 39836092)
- [sodium arsenite results in increased abundance of Arsenic] which results in increased expression of YIF1B mRNA (PMID 39836092)
- [[sodium arsenite results in increased abundance of Arsenic] co-treated with [manganese chloride results in increased abundance of Manganese]] results in increased expression of YIPF6 mRNA (PMID 39836092)
- [[sodium arsenite results in increased abundance of Arsenic] co-treated with [manganese chloride results in increased abundance of Manganese]] results in decreased expression of YLPM1 mRNA (PMID 39836092)
- [sodium arsenite results in increased abundance of Arsenic] which results in decreased expression of YLPM1 mRNA (PMID 39836092)
- [sodium arsenate results in increased abundance of Arsenic] which results in decreased expression of YPEL2 mRNA (PMID 32525701)
- [[sodium arsenite results in increased abundance of Arsenic] co-treated with [manganese chloride results in increased abundance of Manganese]] results in increased expression of YWHAG mRNA (PMID 39836092)
- [sodium arsenite results in increased abundance of Arsenic] which results in increased expression of YWHAG mRNA (PMID 39836092)
- [[sodium arsenite results in increased abundance of Arsenic] co-treated with [manganese chloride results in increased abundance of Manganese]] results in decreased expression of ZBED5 mRNA (PMID 39836092)
- [sodium arsenite results in increased abundance of Arsenic] which results in decreased expression of ZBED5 mRNA (PMID 39836092)
- [sodium arsenite results in increased abundance of Arsenic] which results in increased expression of ZBTB11 mRNA (PMID 39836092)
- [sodium arsenite results in increased abundance of Arsenic] which results in decreased expression of ZBTB12 mRNA (PMID 39836092)
- [[sodium arsenite results in increased abundance of Arsenic] co-treated with [manganese chloride results in increased abundance of Manganese]] results in decreased expression of ZBTB18 mRNA (PMID 39836092)
- [sodium arsenite results in increased abundance of Arsenic] which results in decreased expression of ZBTB18 mRNA (PMID 39836092)
- [[sodium arsenite results in increased abundance of Arsenic] co-treated with [manganese chloride results in increased abundance of Manganese]] results in increased expression of ZBTB24 mRNA (PMID 39836092)
- [sodium arsenite results in increased abundance of Arsenic] which results in increased expression of ZBTB24 mRNA (PMID 39836092)
- [[sodium arsenite results in increased abundance of Arsenic] co-treated with [manganese chloride results in increased abundance of Manganese]] results in decreased expression of ZBTB25 mRNA (PMID 39836092)
- [sodium arsenite results in increased abundance of Arsenic] which results in decreased expression of ZBTB25 mRNA (PMID 39836092)
- [[sodium arsenite results in increased abundance of Arsenic] co-treated with [manganese chloride results in increased abundance of Manganese]] results in increased expression of ZBTB38 mRNA (PMID 39836092)
- [sodium arsenite results in increased abundance of Arsenic] which results in increased expression of ZBTB38 mRNA (PMID 39836092)
- [[sodium arsenite results in increased abundance of Arsenic] co-treated with [manganese chloride results in increased abundance of Manganese]] results in increased expression of ZBTB39 mRNA (PMID 39836092)
- [[sodium arsenite results in increased abundance of Arsenic] co-treated with [manganese chloride results in increased abundance of Manganese]] results in increased expression of ZBTB40 mRNA (PMID 39836092)
- [sodium arsenite results in increased abundance of Arsenic] which results in increased expression of ZBTB40 mRNA (PMID 39836092)
- [[sodium arsenite results in increased abundance of Arsenic] co-treated with [manganese chloride results in increased abundance of Manganese]] results in increased expression of ZBTB43 mRNA (PMID 39836092)
- [sodium arsenite results in increased abundance of Arsenic] which results in increased expression of ZBTB43 mRNA (PMID 39836092)
- [[sodium arsenite results in increased abundance of Arsenic] co-treated with [manganese chloride results in increased abundance of Manganese]] results in decreased expression of ZBTB44 mRNA (PMID 39836092)
- [sodium arsenite results in increased abundance of Arsenic] which results in increased expression of ZBTB45 mRNA (PMID 39836092)
- [sodium arsenite results in increased abundance of Arsenic] which results in increased expression of ZBTB46 mRNA (PMID 39836092)
- [sodium arsenite results in increased abundance of Arsenic] which results in decreased expression of ZBTB5 mRNA (PMID 39836092)
- [sodium arsenite results in increased abundance of Arsenic] which results in increased expression of ZBTB6 mRNA (PMID 39836092)
- [[sodium arsenite results in increased abundance of Arsenic] co-treated with [manganese chloride results in increased abundance of Manganese]] results in increased expression of ZBTB7A mRNA (PMID 39836092)
- [sodium arsenite results in increased abundance of Arsenic] which results in increased expression of ZBTB7A mRNA (PMID 39836092)
- [sodium arsenate results in increased abundance of Arsenic] which results in decreased expression of ZBTB7C mRNA (PMID 32525701)
- [sodium arsenite results in increased abundance of Arsenic] which results in decreased expression of ZC3H10 mRNA (PMID 39836092)
- [[sodium arsenite results in increased abundance of Arsenic] co-treated with [manganese chloride results in increased abundance of Manganese]] results in increased expression of ZC3H12C mRNA (PMID 39836092)
- [sodium arsenite results in increased abundance of Arsenic] which results in increased expression of ZC3H12C mRNA (PMID 39836092)
- [[sodium arsenite results in increased abundance of Arsenic] co-treated with [manganese chloride results in increased abundance of Manganese]] results in increased expression of ZC3H3 mRNA (PMID 39836092)
- [sodium arsenite results in increased abundance of Arsenic] which results in increased expression of ZC3H3 mRNA (PMID 39836092)
- [[sodium arsenite results in increased abundance of Arsenic] co-treated with [manganese chloride results in increased abundance of Manganese]] results in increased expression of ZCCHC10 mRNA (PMID 39836092)
- [sodium arsenite results in increased abundance of Arsenic] which results in increased expression of ZCCHC10 mRNA (PMID 39836092)
- [[sodium arsenite results in increased abundance of Arsenic] co-treated with [manganese chloride results in increased abundance of Manganese]] results in increased expression of ZCCHC7 mRNA (PMID 39836092)
- [sodium arsenite results in increased abundance of Arsenic] which results in increased expression of ZCCHC7 mRNA (PMID 39836092)
- [sodium arsenite results in increased abundance of Arsenic] which results in increased expression of ZCCHC8 mRNA (PMID 39836092)
- [sodium arsenite results in increased abundance of Arsenic] which results in increased expression of ZCCHC9 mRNA (PMID 39836092)
- [[sodium arsenite results in increased abundance of Arsenic] co-treated with [manganese chloride results in increased abundance of Manganese]] results in decreased expression of ZDHHC11 mRNA (PMID 39836092)
- [sodium arsenite results in increased abundance of Arsenic] which results in decreased expression of ZDHHC11 mRNA (PMID 39836092)
- [[sodium arsenite results in increased abundance of Arsenic] co-treated with [manganese chloride results in increased abundance of Manganese]] results in increased expression of ZDHHC14 mRNA (PMID 39836092)
- [sodium arsenite results in increased abundance of Arsenic] which results in increased expression of ZDHHC14 mRNA (PMID 39836092)
- [[sodium arsenite results in increased abundance of Arsenic] co-treated with [manganese chloride results in increased abundance of Manganese]] results in decreased expression of ZDHHC3 mRNA (PMID 39836092)
- [sodium arsenite results in increased abundance of Arsenic] which results in decreased expression of ZDHHC3 mRNA (PMID 39836092)
- [sodium arsenite results in increased abundance of Arsenic] which results in decreased expression of ZDHHC4 mRNA (PMID 39836092)
- [sodium arsenite results in increased abundance of Arsenic] which results in decreased expression of ZDHHC7 mRNA (PMID 39836092)
- [[sodium arsenite results in increased abundance of Arsenic] co-treated with [manganese chloride results in increased abundance of Manganese]] results in increased expression of ZDHHC9 mRNA (PMID 39836092)
- [sodium arsenite results in increased abundance of Arsenic] which results in increased expression of ZDHHC9 mRNA (PMID 39836092)
- 2-(4-morpholinyl)-8-phenyl-4H-1-benzopyran-4-one inhibits the reaction [[sodium arsenite results in increased abundance of Arsenic] which results in increased expression of ZEB1 mRNA] (PMID 39818140)
- 2-(4-morpholinyl)-8-phenyl-4H-1-benzopyran-4-one inhibits the reaction [[sodium arsenite results in increased abundance of Arsenic] which results in increased expression of ZEB1 protein] (PMID 39818140)
- [sodium arsenite results in increased abundance of Arsenic] which results in increased expression of ZEB1 mRNA (PMID 32645460, 39818140)
- [sodium arsenite results in increased abundance of Arsenic] which results in increased expression of ZEB1 protein (PMID 32645460, 39818140)
- [[sodium arsenite results in increased abundance of Arsenic] co-treated with [manganese chloride results in increased abundance of Manganese]] results in decreased expression of ZFAND2B mRNA (PMID 39836092)
- [[sodium arsenite results in increased abundance of Arsenic] co-treated with [manganese chloride results in increased abundance of Manganese]] results in increased expression of ZFAND5 mRNA (PMID 39836092)
- [sodium arsenite results in increased abundance of Arsenic] which results in increased expression of ZFAND5 mRNA (PMID 39836092)
- [sodium arsenite results in increased abundance of Arsenic] which results in increased expression of ZFAND6 mRNA (PMID 39836092)
- [[sodium arsenite results in increased abundance of Arsenic] co-treated with [manganese chloride results in increased abundance of Manganese]] results in decreased expression of ZFHX4 mRNA (PMID 39836092)
- [sodium arsenite results in increased abundance of Arsenic] which results in decreased expression of ZFHX4 mRNA (PMID 39836092)
- [[sodium arsenite results in increased abundance of Arsenic] co-treated with [manganese chloride results in increased abundance of Manganese]] results in increased expression of ZFP36 mRNA (PMID 39836092)
- [sodium arsenite results in increased abundance of Arsenic] which results in increased expression of ZFP36 mRNA (PMID 39836092)
- [sodium arsenite results in increased abundance of Arsenic] which results in decreased expression of ZFP36L1 mRNA (PMID 39836092)
- [sodium arsenite results in increased abundance of Arsenic] which results in increased expression of ZFP37 mRNA (PMID 39836092)
- [[sodium arsenite results in increased abundance of Arsenic] co-treated with [manganese chloride results in increased abundance of Manganese]] results in decreased expression of ZFP62 mRNA (PMID 39836092)
- [[sodium arsenite results in increased abundance of Arsenic] co-treated with [manganese chloride results in increased abundance of Manganese]] results in increased expression of ZFP64 mRNA (PMID 39836092)
- [sodium arsenite results in increased abundance of Arsenic] which results in increased expression of ZFP64 mRNA (PMID 39836092)
- [sodium arsenite results in increased abundance of Arsenic] which results in decreased expression of ZFYVE27 mRNA (PMID 39836092)
- [sodium arsenite results in increased abundance of Arsenic] which results in increased expression of ZKSCAN8 mRNA (PMID 39836092)
- [[sodium arsenite results in increased abundance of Arsenic] co-treated with [manganese chloride results in increased abundance of Manganese]] results in increased expression of ZMAT3 mRNA (PMID 39836092)
- [sodium arsenate results in increased abundance of Arsenic] which results in increased expression of ZMIZ2 mRNA (PMID 32525701)
- [sodium arsenite results in increased abundance of Arsenic] which results in increased expression of ZMPSTE24 mRNA (PMID 39836092)
- [[sodium arsenite results in increased abundance of Arsenic] co-treated with [manganese chloride results in increased abundance of Manganese]] results in decreased expression of ZMYM3 mRNA (PMID 39836092)
- [sodium arsenite results in increased abundance of Arsenic] which results in decreased expression of ZMYM3 mRNA (PMID 39836092)
- [sodium arsenite results in increased abundance of Arsenic] which results in increased expression of ZNF100 mRNA (PMID 39836092)
- [[sodium arsenite results in increased abundance of Arsenic] co-treated with [manganese chloride results in increased abundance of Manganese]] results in decreased expression of ZNF106 mRNA (PMID 39836092)
- [sodium arsenite results in increased abundance of Arsenic] which results in decreased expression of ZNF106 mRNA (PMID 39836092)
- [sodium arsenite results in increased abundance of Arsenic] which results in increased expression of ZNF134 mRNA (PMID 39836092)
- [[sodium arsenite results in increased abundance of Arsenic] co-treated with [manganese chloride results in increased abundance of Manganese]] results in increased expression of ZNF138 mRNA (PMID 39836092)
- [sodium arsenite results in increased abundance of Arsenic] which results in increased expression of ZNF138 mRNA (PMID 39836092)
- [sodium arsenite results in increased abundance of Arsenic] which results in increased expression of ZNF140 mRNA (PMID 39836092)
- [sodium arsenite results in increased abundance of Arsenic] which results in increased expression of ZNF141 mRNA (PMID 39836092)
- [sodium arsenite results in increased abundance of Arsenic] which results in increased expression of ZNF160 mRNA (PMID 39836092)
- [sodium arsenite results in increased abundance of Arsenic] which results in decreased expression of ZNF174 mRNA (PMID 39836092)
- [sodium arsenite results in increased abundance of Arsenic] which results in increased expression of ZNF175 mRNA (PMID 39836092)
- [sodium arsenite results in increased abundance of Arsenic] which results in increased expression of ZNF189 mRNA (PMID 39836092)
- [[sodium arsenite results in increased abundance of Arsenic] co-treated with [manganese chloride results in increased abundance of Manganese]] results in increased expression of ZNF2 mRNA (PMID 39836092)
- [[sodium arsenite results in increased abundance of Arsenic] co-treated with [manganese chloride results in increased abundance of Manganese]] results in increased expression of ZNF211 mRNA (PMID 39836092)
- [sodium arsenite results in increased abundance of Arsenic] which results in increased expression of ZNF211 mRNA (PMID 39836092)
- [sodium arsenite results in increased abundance of Arsenic] which results in decreased expression of ZNF217 mRNA (PMID 39836092)
- [[sodium arsenite results in increased abundance of Arsenic] co-treated with [manganese chloride results in increased abundance of Manganese]] results in increased expression of ZNF223 mRNA (PMID 39836092)
- [sodium arsenite results in increased abundance of Arsenic] which results in increased expression of ZNF223 mRNA (PMID 39836092)
- [sodium arsenite results in increased abundance of Arsenic] which results in increased expression of ZNF230 mRNA (PMID 39836092)
- [sodium arsenite results in increased abundance of Arsenic] which results in increased expression of ZNF234 mRNA (PMID 39836092)
- [[sodium arsenite results in increased abundance of Arsenic] co-treated with [manganese chloride results in increased abundance of Manganese]] results in increased expression of ZNF24 mRNA (PMID 39836092)
- [sodium arsenite results in increased abundance of Arsenic] which results in increased expression of ZNF24 mRNA (PMID 39836092)
- [sodium arsenite results in increased abundance of Arsenic] which results in increased expression of ZNF253 mRNA (PMID 39836092)
- [sodium arsenite results in increased abundance of Arsenic] which results in increased expression of ZNF254 mRNA (PMID 39836092)
- [sodium arsenite results in increased abundance of Arsenic] which results in increased expression of ZNF257 mRNA (PMID 39836092)
- [sodium arsenite results in increased abundance of Arsenic] which results in increased expression of ZNF267 mRNA (PMID 39836092)
- [sodium arsenite results in increased abundance of Arsenic] which results in increased expression of ZNF268 mRNA (PMID 39836092)
- [sodium arsenite results in increased abundance of Arsenic] which results in increased expression of ZNF277 mRNA (PMID 39836092)
- [[sodium arsenite results in increased abundance of Arsenic] co-treated with [manganese chloride results in increased abundance of Manganese]] results in increased expression of ZNF28 mRNA (PMID 39836092)
- [sodium arsenite results in increased abundance of Arsenic] which results in increased expression of ZNF28 mRNA (PMID 39836092)
- [[sodium arsenite results in increased abundance of Arsenic] co-treated with [manganese chloride results in increased abundance of Manganese]] results in increased expression of ZNF280B mRNA (PMID 39836092)
- [[sodium arsenite results in increased abundance of Arsenic] co-treated with [manganese chloride results in increased abundance of Manganese]] results in increased expression of ZNF284 mRNA (PMID 39836092)
- [[sodium arsenite results in increased abundance of Arsenic] co-treated with [manganese chloride results in increased abundance of Manganese]] results in increased expression of ZNF286A mRNA (PMID 39836092)
- [sodium arsenite results in increased abundance of Arsenic] which results in increased expression of ZNF286A mRNA (PMID 39836092)
- [sodium arsenate results in increased abundance of Arsenic] which results in increased expression of ZNF296 mRNA (PMID 32525701)
- [[sodium arsenite results in increased abundance of Arsenic] co-treated with [manganese chloride results in increased abundance of Manganese]] results in increased expression of ZNF3 mRNA (PMID 39836092)
- [sodium arsenite results in increased abundance of Arsenic] which results in increased expression of ZNF3 mRNA (PMID 39836092)
- [sodium arsenite results in increased abundance of Arsenic] which results in decreased expression of ZNF318 mRNA (PMID 39836092)
- [[sodium arsenite results in increased abundance of Arsenic] co-treated with [manganese chloride results in increased abundance of Manganese]] results in increased expression of ZNF320 mRNA (PMID 39836092)
- [sodium arsenite results in increased abundance of Arsenic] which results in increased expression of ZNF320 mRNA (PMID 39836092)
- [sodium arsenite results in increased abundance of Arsenic] which results in increased expression of ZNF322 mRNA (PMID 39836092)
- [sodium arsenite results in increased abundance of Arsenic] which results in increased expression of ZNF326 mRNA (PMID 39836092)
- [[sodium arsenite results in increased abundance of Arsenic] co-treated with [manganese chloride results in increased abundance of Manganese]] results in decreased expression of ZNF335 mRNA (PMID 39836092)
- [sodium arsenite results in increased abundance of Arsenic] which results in decreased expression of ZNF335 mRNA (PMID 39836092)
- [[sodium arsenite results in increased abundance of Arsenic] co-treated with [manganese chloride results in increased abundance of Manganese]] results in increased expression of ZNF34 mRNA (PMID 39836092)
